MNXR129892: pyranose oxidase

Reaction: 2-Keto-5-thioglucose + H2O2 = 5-Thioglucose + O2
Not balanced or not checked.
EC numbers: 1.1.3.10 (pyranose oxidase)

The same reaction in each source database:
- SABIO-RK 10626: O2 + 5-Thioglucose = H2O2 + 2-Keto-5-thioglucose
